Pathway: iron-sulfur cluster biosynthesis
Organism: Rickettsia felis (strain ATCC VR-1525 / URRWXCal2) (Rickettsia azadi)

Class: Cofactor biosynthesis

Member: Cysteine desulfurase IscS, gene iscS (RF_0845), UniProt Q4UL77, EC 2.8.1.7
  (sulfur carrier)-H + L-cysteine = (sulfur carrier)-SH + L-alanine [RHEA:43892]
  Cofactors: pyridoxal 5'-phosphate
  Location: Cytoplasm
  Function: Master enzyme that delivers sulfur to a number of partners involved in Fe-S cluster assembly, tRNA modification or cofactor biosynthesis. Catalyzes the removal of elemental sulfur atoms from cysteine to produce alanine. Functions as a sulfur delivery protein for Fe-S cluster synthesis onto IscU, an Fe-S scaffold assembly protein, as well as other S acceptor proteins.
  Evidence for the pathway: by sequence model
